ranbp9 (ZFIN:ZDB-GENE-021030-5)
GO-CAM causal activity model. Organism: Danio rerio.

Annotated activities:
- ranbp9 acts causally upstream of or within retina development in camera-type eye [mutant phenotype: PMID 28359144]